Relations of Homo sapiens FRAS1 in Comparative Toxicogenomics Database, through Pathway Commons
This database curates links between chemicals and genes. Its gene-to-gene pairs are inferred by rule, often only because both genes are linked to the same chemical, so the cited papers may not show a direct effect.

FRAS1 has its expression controlled by NOG [PMID 27188386]; TGFB1 [PMID 30165855].
FRAS1 is affected by 17beta-estradiol [PMID 30165855]; 2-methylcholine [PMID 21179406]; 4,4'-sulfonyldiphenol [PMID 31601247]; 8-Br-cAMP [PMID 22079614]; CGP 52608 [PMID 28238834]; N(alpha)-methyl-L-tryptophan [PMID 31054353]; O-methyleugenol [PMID 32234424]; acrylamide [PMID 32763439]; aflatoxin B1 [PMID 20106945]; all-trans-retinoic acid [PMID 21934132, 23724009]; amiodarone [PMID 19774075]; aristolochic acid A [PMID 33212167]; arsenite(3-) [PMID 23974009]; benzo[a]pyrene [PMID 20106945, 21632981, 22316170, 26238291, 27901495, 30157460]; butanal [PMID 26079696]; caffeine [PMID 35688186]; calcitriol [PMID 26485663]; cisplatin [PMID 20705681, 21791302, 27392435]; cyclosporin A [PMID 25562108]; dexamethasone [PMID 25047013]; dicrotophos [PMID 28302478]; dioxygen [PMID 26516004]; dorsomorphin [PMID 27188386]; entinostat [PMID 27188386]; hydroquinone O-beta-D-glucopyranoside [PMID 17103032].
FRAS1 is affected by methylmercury chloride [PMID 28001369]; nickel atom [PMID 24768652]; paclitaxel [PMID 20705681]; panobinostat [PMID 21791302]; phenylmercury acetate [PMID 26272509, 27188386]; silicon dioxide [PMID 23806026, 25895662]; sodium arsenite [PMID 28589171, 29301061, 34032870]; sulforaphane [PMID 31838189]; temozolomide [PMID 31758290]; trichostatin A [PMID 26272509, 27188386]; valproic acid [PMID 17292431, 23179753, 24383497, 25979313, 26272509, 27188386].
FRAS1 is in a complex with RORA.